A lipid-related gene of Mus musculus (LIPID MAPS Proteome Database).

Function: Contributes to phagocytic removal of apoptotic cells in many tissues. Specific ligand for the alpha-v/beta-3 and alpha- v/beta-5 receptors. Also binds to phosphatidylserine-enriched cell surfaces in a receptor-independent manner. Zona pellucida-binding protein which may play a role in gamete interaction (By similarity). Plays an important role in the maintenance of intestinal epithelial homeostasis and the promotion of mucosal healing. Promotes VEGF-dependent neovascularization. {ECO:0000250, ECO:0000269 PubMed:15834428, ECO:0000269 PubMed:18008006}.
Induction: Isoform 1 is induced by insulin, prolactin and hydrocortisone in mammary epithelial cells. Expression of isoform 2 is repressed by the same treatment. {ECO:0000269 PubMed:9920772}.
Ptm: N-glycosylated. Isoform 1 also exists in both an O- glycosylated and a non-O-glycosylated form. {ECO:0000269 PubMed:9920772}.
Similarity: Contains 2 EGF-like domains. {ECO:0000255 PROSITE- ProRule:PRU00076}.
Similarity: Contains 2 F5/8 type C domains. {ECO:0000255 PROSITE- ProRule:PRU00081}.
Subcellular Location: Membrane {ECO:0000269 PubMed:2122462}; Peripheral membrane protein {ECO:0000269 PubMed:2122462}. Secreted {ECO:0000269 PubMed:2122462}.
Tissue Specificity: Mammary epithelial cell surfaces and spermatozoan. Isoform 2 is present in brain, heart, kidney and spleen and at low levels in lung, liver, small intestine and testis. {ECO:0000269 PubMed:2122462, ECO:0000269 PubMed:9920772}.
Reactome pathways: Amyloids; Disease
GO function: integrin binding (IDA); phosphatidylethanolamine binding (IDA); phosphatidylserine binding (IDA)
GO process: angiogenesis (IEA); cell adhesion (IEA); phagocytosis, engulfment (IDA); phagocytosis, recognition (IDA); positive regulation of apoptotic cell clearance (IDA); positive regulation of phagocytosis (IDA); single fertilization (IEA)
GO component: external side of plasma membrane (IDA); extracellular matrix (IEA); extracellular space (IDA); extracellular vesicular exosome (IEA); extrinsic component of plasma membrane (IDA)
Domains: Coagulation factor 5/8 C-terminal type domain; EGF-like, conserved site; Epidermal growth factor-like domain; Galactose-binding domain-like; Lactadherin

The entry described above is Mfge8, milk fat globule-EGF factor 8 protein (Mus musculus).